# Psoralen
KEGG compound C09305
Also called: Ficusin; 7H-Furo[3,2-g]chromen-7-one

[Properties]
* Formula: C11H6O3
* Exact mass: 186.0317
* Mol weight: 186.16

[Reactions]
* Marmesin + [Reduced NADPH---hemoprotein reductase] + Oxygen <=> Psoralen + [Oxidized NADPH---hemoprotein reductase] + Acetone + 2 H2O (R08207, EC 1.14.14.141)
* Psoralen + NADPH + Oxygen + H+ <=> Bergaptol + NADP+ + H2O (R08998, EC 1.14.13.-)
* Psoralen + NADPH + Oxygen + H+ <=> Xanthotoxol + NADP+ + H2O (R08999, EC 1.14.14.-)
* Psoralen <=> 5,8-Dihydroxypsoralen (R12893)

[Pathways]
* Biosynthesis of various plant secondary metabolites (map00999)
* Biosynthesis of phenylpropanoids (map01061)
* Biosynthesis of secondary metabolites (map01110)

[Classification]
* Phytochemical compounds > Phenylpropanoids > Coumarins > Furanocoumarins
* Secondary metabolites in pathway maps [br08011.html] > Biosynthetic pathways and modules of secondary metabolites

[Comment]
* Same as: D08450

[Cross-references]
* CAS: 66-97-7
* PubChem: 11496
* ChEBI: 27616
* KNApSAcK: C00000297
* J-GLOBAL: J2.363I
